Organism: Acidovorax ebreus (strain TPSY) (Diaphorobacter sp. (strain TPSY))

Sub-pathway: nicotinate D-ribonucleotide from nicotinate
Step 1 of 1: Nicotinate phosphoribosyltransferase, gene pncB (Dtpsy_1368), UniProt B9MHC7, EC 6.3.4.21
  5-phospho-alpha-D-ribose 1-diphosphate + nicotinate + ATP + H2O = nicotinate beta-D-ribonucleotide + ADP + phosphate + diphosphate [RHEA:36163]
  Evidence for the pathway: by sequence model

Pathway: NAD(+) biosynthesis (cofactor biosynthesis) in Acidovorax ebreus (strain TPSY) (Diaphorobacter sp. (strain TPSY)).
